Relations of Homo sapiens EMG1 in Comparative Toxicogenomics Database, through Pathway Commons
Pathway Commons computed the links between genes from records about chemicals. Many just mean that two genes share a chemical or a treatment in the cited papers.

EMG1 has its expression controlled by FGF2 [PMID 37664457]; INS [PMID 28628672]; PIK3CA [PMID 20453058].
EMG1 has its state changed by AQP7 [PMID 11972053, 32406909]; AQP9 [PMID 11972053, 19341753, 32406909]; AS3MT [PMID 28537708, 32406909]; CTSL [PMID 23968587, 32406909]; GSTO1 [PMID 16930657, 32406909]; PNP [PMID 12928150, 19248796, 32406909]; SLCO1B1 [PMID 16479312, 32406909].
EMG1 is affected by (-)-epigallocatechin 3-gallate [PMID 22079256]; 2,2',4,4'-Tetrabromodiphenyl ether [PMID 31675489]; 2,4,6-tribromophenol [PMID 31675489]; 2,4-dibromophenyl 2,4,6-tribromophenyl ether [PMID 31675489]; 3,3',5,5'-tetrabromobisphenol A [PMID 31675489]; 3-isobutyl-1-methyl-7H-xanthine [PMID 28628672]; 4,4'-sulfonyldiphenol [PMID 28628672]; 5-aza-2'-deoxycytidine [PMID 23300844]; N(alpha)-methyl-L-tryptophan [PMID 31054353]; Resveratrol [PMID 23557933]; T-2 toxin [PMID 34581912]; acrylamide [PMID 32763439]; aflatoxin B1 [PMID 27153756]; all-trans-retinoic acid [PMID 33167477]; antimycin A [PMID 33512557]; aristolochic acid A [PMID 33212167]; arsenite(3-) [PMID 32406909]; benzo[a]pyrene diol epoxide I [PMID 19150397, 20382639]; bisphenol A [PMID 29275510, 31675489, 33296240]; cadmium atom [PMID 35301059]; caffeine [PMID 35688186]; carbamazepine [PMID 25979313]; cisplatin [PMID 23300844]; cobalt dichloride [PMID 19376846]; copper(II) sulfate [PMID 19549813].
EMG1 is affected by crocidolite asbestos [PMID 29523930]; cyclosporin A [PMID 20106945, 27989131]; cylindrospermopsin [PMID 24921660]; decabromodiphenyl ether [PMID 31675489]; dexamethasone [PMID 28628672]; indometacin [PMID 28628672]; ivermectin [PMID 32959892]; menadione [PMID 20044591]; potassium chromate [PMID 22079256]; ribonucleotide; silicon dioxide [PMID 25895662]; sunitinib [PMID 31533062]; temozolomide [PMID 31758290]; tris(2-butoxyethyl) phosphate [PMID 29024780]; urethane [PMID 28818685]; valproic acid [PMID 19101580, 25979313].
EMG1 is in a complex with G3BP1.